YM-254890
Homo sapiens, Comparative Toxicogenomics Database, MeSH C475455

Interactions in context:
- YM-254890 inhibits the reaction [Zinc results in increased phosphorylation of MAPK1 protein] (PMID 20522546)
- YM-254890 inhibits the reaction [Zinc results in increased phosphorylation of MAPK3 protein] (PMID 20522546)

Effects on cell and tissue processes:
- YM-254890 inhibits the reaction [[Thrombin affects cellular calcium ion homeostasis] which results in increased transport of Calcium], in Saphenous Vein, Myocytes, Smooth Muscle, Cells, Cultured, Intracellular Space (PMID 36430902)
